MNXR205238: reaction in the MetaNetX namespace

Reaction: glutathione disulfide (MNXM1371191) + 8(S)-HETE (MNXM733001) + H2O (WATER) = 8S-Hydoperoxy-5Z,9E,11Z,14Z-Eicosatetraenoic Acid (MNXM1560534) + H(+) (MNXM1) + 2 glutathione (MNXM490899)
Mass and charge balanced.

The same reaction in each source database:
- VMH HMR_1063: 2 Reduced glutathione + 8S-Hydoperoxy-5Z,9E,11Z,14Z-Eicosatetraenoic Acid => Water + Oxidized glutathione + 8S-Hydroxy-5Z,9E,11Z,14Z-Eicosatetraenoic Acid
